Type: protein
Organism: Homo sapiens

Curated causal relations that act on it:
1. SEMA4D (Semaphorin-4D) up-regulates [this protein] by binding.
  Evidence (PMID 12198496; Homo sapiens): Binding of sema 4d to plexin b1 stimulates the tyrosine kinase activity of met, resulting in tyrosine phosphorylation of both receptors.

Regulated entity: PLXNB1
Identifier: O43157
Protein name: Plexin-B1